iCN718: Starch and sucrose metabolism
Organism: Acinetobacter baumannii AYE
3 reactions and 2 genes.

1. Trehalose-6-phosphate hydrolase, EC 3.2.1.93, 3.2.1.122
   H2O + Alpha,alpha'-Trehalose 6-phosphate => D-Glucose 6-phosphate + D-Glucose  (cytosol)

2. Alpha,alpha-trehalose-phosphate synthase (UDP-forming), EC 2.4.1.15
   D-Glucose 6-phosphate + UDPglucose <=> H+ + Alpha,alpha'-Trehalose 6-phosphate + UDP C9H11N2O12P2  (cytosol)
   Genes: ABAYE_RS14990

3. Trehalose-phosphatase, EC 3.1.3.12
   H2O + Alpha,alpha'-Trehalose 6-phosphate => Phosphate + Trehalose  (cytosol)
   Genes: ABAYE_RS14985

Genes: ABAYE_RS14990, ABAYE_RS14985